MNXR175577: mRNA capping enzyme

Reaction: GTP (MNXM1103553) + CPD-8630 (MNXM731514) = diphosphate (MNXM11) + CPD-8631 (MNXM507073)
Not balanced or not checked.
Compounds:
- GTP (MNXM1103553; chebi:37565), C10H12N5O14P3, charge -4, SMILES NC1=NC2=C(N=CN2[C@@H]2O[C@H](COP(=O)([O-])OP(=O)([O-])OP(=O)([O-])[O-])[C@@H](O)[C@H]2O)C(=O)N1
- CPD-8630 (MNXM731514; seedM:cpd25368), C5H8O12P3*2, charge -3, SMILES [*][C@@H]1O[C@H](COP(=O)([O-])OP(=O)([O-])O)[C@@H](OP([*])(=O)[O-])[C@H]1O
- diphosphate (MNXM11; chebi:33019), HO7P2, charge -3, SMILES [H]OP(=O)([O-])OP(=O)([O-])[O-]
- CPD-8631 (MNXM507073; seedM:cpd25369), C25H34N5O29P5*3, charge -5, SMILES [*][C@@H]1O[C@H](COP(=O)([O-])O[C@H]2[C@@H](O)[C@H]([*])O[C@@H]2COP(=O)([O-])O[C@H]2[C@@H](O)[C@H]([*])O[C@@H]2COP(=O)([O-])OP(=O)([O-])OP(=O)([O-])OC[C@H]2O[C@@H](N3C=NC4=C3N=C(N)NC4=O)[C@H](O)[C@@H]2O)[C@@H](O)[C@H]1O
EC numbers: 2.7.7.50 (mRNA guanylyltransferase)

The same reaction in each source database:
- ModelSEED rxn20213 (mRNA capping enzyme; GTP:mRNA guanylyltransferase; MRNA-GUANYLYLTRANSFERASE-RXN.c; Protein 2; Protein lambda2; mRNA guanylyltransferase; messenger RNA guanylyltransferase): GTP + CPD-8630 = PPi + H+ + CPD-8631
- ModelSEED rxn38172 (Protein 2; GTP:mRNA guanylyltransferase; MRNA-GUANYLYLTRANSFERASE-RXN.n; Protein lambda2; mRNA capping enzyme; mRNA guanylyltransferase; messenger RNA guanylyltransferase): GTP + CPD-8630 = PPi + H+ + CPD-8631
